Pathway: chorismate biosynthesis
Organism: Streptococcus pyogenes serotype M28 (strain MGAS6180)

Class: Metabolic intermediate biosynthesis

Sub-pathway: chorismate from D-erythrose 4-phosphate and phosphoenolpyruvate
Step 2 of 7: 3-dehydroquinate synthase, gene aroB (M28_Spy1339), UniProt Q48S61, EC 4.2.3.4
  7-phospho-2-dehydro-3-deoxy-D-arabino-heptonate = 3-dehydroquinate + phosphate [RHEA:21968]
  Cofactors: Co(2+), Zn(2+), NAD(+)
  Location: Cytoplasm
  Evidence for the pathway: by sequence model
Step 3 of 7: 3-dehydroquinate dehydratase, gene aroD (M28_Spy0603), UniProt Q48U89, EC 4.2.1.10
  3-dehydroquinate = 3-dehydroshikimate + H2O [RHEA:21096]
  Function: Involved in the third step of the chorismate pathway, which leads to the biosynthesis of aromatic amino acids. Catalyzes the cis-dehydration of 3-dehydroquinate (DHQ) and introduces the first double bond of the aromatic ring to yield 3-dehydroshikimate.
  Evidence for the pathway: by sequence model
Step 4 of 7: Shikimate dehydrogenase (NADP(+)), gene aroE (M28_Spy1344), UniProt Q48S56, EC 1.1.1.25
  shikimate + NADP(+) = 3-dehydroshikimate + NADPH + H(+) [RHEA:17737]
  Evidence for the pathway: by sequence model
Step 6 of 7: 3-phosphoshikimate 1-carboxyvinyltransferase, gene aroA (M28_Spy1093), UniProt Q48SV4, EC 2.5.1.19
  3-phosphoshikimate + phosphoenolpyruvate => 5-O-(1-carboxyvinyl)-3-phosphoshikimate + phosphate [RHEA:21256]
  Location: Cytoplasm
  Function: Catalyzes the transfer of the enolpyruvyl moiety of phosphoenolpyruvate (PEP) to the 5-hydroxyl of shikimate-3-phosphate (S3P) to produce enolpyruvyl shikimate-3-phosphate and inorganic phosphate.
  Evidence for the pathway: by sequence model
Step 7 of 7: Chorismate synthase, gene aroC (M28_Spy0604), UniProt Q48U88, EC 4.2.3.5
  5-O-(1-carboxyvinyl)-3-phosphoshikimate = chorismate + phosphate [RHEA:21020]
  Cofactors: FMNH2
  Evidence for the pathway: by sequence model
